Mechanism of action for T-2 toxin-induced oxidative stress in neuronal cells
T-2 Toxin Neurotoxicity: Molecular Mechanisms and Emerging Chemoprotective Strategies. Chunyan Xu, et al. Antioxidants (Basel). 2026 Mar;15(3). PMC13023939, F2

Schematic diagram of the mechanism of action for T-2 toxin-induced oxidative stress in neuronal cells. T-2 toxin exposure can induce lipid peroxidation and the production of ROS production, and can finally induce cell death. It also decreases the activities of SOD, CAT, and GPX, or inhibits the expression of PRDX4, then damages the intracellular antioxidant system. T-2 toxin also induces the production of NO via the activation of NF-κB/iNOS pathway. It can also inhibit the transcriptional expression of NFE2L2, then reduce the expression of HO-1, NQO1, SOD1, GPX, CAT, and GST, finally exacerbating oxidative damage

Text mining of the figure suggests these Homo sapiens genes: PRDX4, HMGB1, CAT, NFE2L2
